Air Pollutants, Occupational
Rattus norvegicus, Comparative Toxicogenomics Database, MeSH D000395

Air Pollutants, Occupational results in increased expression of mRNA:
- Adgre1, Cxcl2, Gfap, Il6, Itgam, Nos2, Slc11a2, Tnf (PMID 20224926)
- C1qtnf2, Cd5l, Mmp12, Slc26a4, Spp1, Trem2 (PMID 21730038)
- Cat, Hif1a, Sod2, Timp1 (PMID 35598716)
- Bhlhe41, Dbp, Muc1 (PMID 33065154)
- Il1b (PMID 32931794)

Air Pollutants, Occupational results in decreased expression of mRNA:
- Alpl, Bmp6, Crebbp, Pparg, Runx2, Sparc (PMID 37467934)
- Bmal1, Fndc5, Itgae, Ldb3, mt-Rnr1, Ttn (PMID 33065154)
- Drd2, Gfap, Slc18a2 (PMID 20224926)
- Il1b, Nos2, Vegfa (PMID 35598716)

Air Pollutants, Occupational affects the expression of mRNA:
- Alox5, Cldn1, Cldn3, Ltc4s, Mmp9, Nos2, Pla2g2d, Ptgs1, Ptgs2 (PMID 33141058)
- Nos3, Tnf (PMID 35598716)
- Il6 (PMID 32931794)

Air Pollutants, Occupational results in increased secretion of protein:
- Ccl3, Ccl5, Cx3cl1, Cxcl10, Il4, Il6 (PMID 33065154)

Air Pollutants, Occupational results in increased phosphorylation of protein:
- Mapk1, Mapk3, Pik3r1, Pik3r2, Pik3r3 (PMID 37467934)
- Syn1 (PMID 20224926)

Air Pollutants, Occupational affects the expression of protein:
- Gfap, Mbp, Syp, Syt1, Ywhae (PMID 33141058)

Air Pollutants, Occupational results in decreased expression of protein:
- Cxcl10, Spp1 (PMID 32931794)
- Park7 (PMID 22085607)
- Th (PMID 20224926)

Air Pollutants, Occupational results in decreased secretion of protein:
- Cxcl1, Cxcl2, Ifng (PMID 33065154)

Air Pollutants, Occupational results in increased expression of protein:
- Il6 (PMID 35598716)
- Trem2 (PMID 21730038)

Air Pollutants, Occupational results in decreased activity of protein:
- Alpl (PMID 37467934)

Air Pollutants, Occupational affects the secretion of protein:
- Csf3 (PMID 33065154)

Interactions in context:
- Quercetin inhibits the reaction [Air Pollutants, Occupational results in decreased activity of ALPL protein] (PMID 37467934)
- Quercetin inhibits the reaction [Air Pollutants, Occupational results in decreased expression of ALPL mRNA] (PMID 37467934)
- Quercetin inhibits the reaction [Air Pollutants, Occupational results in decreased expression of BMP6 mRNA] (PMID 37467934)
- Quercetin inhibits the reaction [Air Pollutants, Occupational results in decreased expression of CREBBP mRNA] (PMID 37467934)
- Quercetin inhibits the reaction [Air Pollutants, Occupational results in increased phosphorylation of MAPK1 protein] (PMID 37467934)
- Quercetin inhibits the reaction [Air Pollutants, Occupational results in increased phosphorylation of MAPK3 protein] (PMID 37467934)
- Quercetin inhibits the reaction [Air Pollutants, Occupational results in increased phosphorylation of PIK3R1 protein] (PMID 37467934)
- Quercetin inhibits the reaction [Air Pollutants, Occupational results in increased phosphorylation of PIK3R2 protein] (PMID 37467934)
- Quercetin inhibits the reaction [Air Pollutants, Occupational results in increased phosphorylation of PIK3R3 protein] (PMID 37467934)
- Quercetin inhibits the reaction [Air Pollutants, Occupational results in decreased expression of PPARG mRNA] (PMID 37467934)
- Quercetin inhibits the reaction [Air Pollutants, Occupational results in decreased expression of RUNX2 mRNA] (PMID 37467934)
- Quercetin inhibits the reaction [Air Pollutants, Occupational results in decreased expression of SPARC mRNA] (PMID 37467934)

Effects on cell and tissue processes:
- Air Pollutants, Occupational results in increased dopamine metabolic process, in Olfactory Bulb (PMID 33141058)
- Air Pollutants, Occupational results in increased dopamine metabolic process, in Corpus Striatum (PMID 33141058)
- Air Pollutants, Occupational results in increased dopamine metabolic process, in Hippocampus (PMID 33141058)
- Air Pollutants, Occupational results in increased dopamine metabolic process, in Cerebellum (PMID 33141058)
- [Air Pollutants, Occupational results in increased dopamine metabolic process] which results in decreased abundance of 3,4-Dihydroxyphenylacetic Acid, in Olfactory Bulb (PMID 33141058)
- [Air Pollutants, Occupational results in increased dopamine metabolic process] which results in decreased abundance of 3,4-Dihydroxyphenylacetic Acid, in Corpus Striatum (PMID 33141058)
- [Air Pollutants, Occupational results in increased dopamine metabolic process] which results in decreased abundance of Dopamine, in Olfactory Bulb (PMID 33141058)
- [Air Pollutants, Occupational results in increased dopamine metabolic process] which results in decreased abundance of Homovanillic Acid, in Olfactory Bulb (PMID 33141058)
- [Air Pollutants, Occupational results in increased dopamine metabolic process] which results in increased abundance of Dopamine, in Corpus Striatum (PMID 33141058)
- [Air Pollutants, Occupational results in increased dopamine metabolic process] which results in increased abundance of Dopamine, in Hippocampus (PMID 33141058)
- [Air Pollutants, Occupational results in increased dopamine metabolic process] which results in increased abundance of Dopamine, in Cerebellum (PMID 33141058)
- Air Pollutants, Occupational results in increased epinephrine metabolic process, in Olfactory Bulb (PMID 33141058)
- Air Pollutants, Occupational results in increased epinephrine metabolic process, in Hippocampus (PMID 33141058)
- Air Pollutants, Occupational results in increased epinephrine metabolic process, in Corpus Striatum (PMID 33141058)
- Air Pollutants, Occupational results in increased epinephrine metabolic process, in Cerebellum (PMID 33141058)
- [Air Pollutants, Occupational results in increased epinephrine metabolic process] which affects the abundance of Epinephrine, in Corpus Striatum (PMID 33141058)
- [Air Pollutants, Occupational results in increased epinephrine metabolic process] which results in decreased abundance of Epinephrine, in Cerebellum (PMID 33141058)
- [Air Pollutants, Occupational results in increased epinephrine metabolic process] which results in increased abundance of Epinephrine, in Olfactory Bulb (PMID 33141058)
- [Air Pollutants, Occupational results in increased epinephrine metabolic process] which results in increased abundance of Epinephrine, in Hippocampus (PMID 33141058)
- Air Pollutants, Occupational affects hydrogen peroxide metabolic process, in Heart (PMID 35598716)
- Air Pollutants, Occupational affects hydrogen peroxide metabolic process, in Kidney (PMID 35598716)
- [Air Pollutants, Occupational affects hydrogen peroxide metabolic process] which results in decreased abundance of Hydrogen Peroxide, in Kidney (PMID 35598716)
- [Air Pollutants, Occupational affects hydrogen peroxide metabolic process] which results in increased abundance of Nitric Oxide, in Heart (PMID 35598716)
- Air Pollutants, Occupational results in increased hydrogen peroxide metabolic process, in Heart (PMID 32931794)
- [Air Pollutants, Occupational results in increased hydrogen peroxide metabolic process] which results in decreased abundance of Hydrogen Peroxide, in Heart (PMID 32931794)
- Air Pollutants, Occupational results in increased negative regulation of cell population proliferation, in Fetus, Mesenchymal Stem Cells (PMID 37467934)
- Quercetin inhibits the reaction [Air Pollutants, Occupational results in increased negative regulation of cell population proliferation], in Fetus, Mesenchymal Stem Cells (PMID 37467934)
- Air Pollutants, Occupational results in increased negative regulation of fat cell differentiation, in Fetus, Mesenchymal Stem Cells (PMID 37467934)
- Quercetin inhibits the reaction [Air Pollutants, Occupational results in increased negative regulation of fat cell differentiation], in Fetus, Mesenchymal Stem Cells (PMID 37467934)
- Air Pollutants, Occupational results in increased negative regulation of osteoblast differentiation, in Fetus, Mesenchymal Stem Cells (PMID 37467934)
- Quercetin inhibits the reaction [Air Pollutants, Occupational results in increased negative regulation of osteoblast differentiation], in Fetus, Mesenchymal Stem Cells (PMID 37467934)
- Air Pollutants, Occupational inhibits the reaction [Amiloride results in increased negative regulation of sodium ion transport], in Trachea (PMID 33068619)
- Air Pollutants, Occupational affects nitric oxide metabolic process, in Heart (PMID 35598716)
- [Air Pollutants, Occupational affects nitric oxide metabolic process] which results in increased abundance of Nitric Oxide, in Heart (PMID 35598716)
- Air Pollutants, Occupational results in increased norepinephrine metabolic process, in Hippocampus (PMID 33141058)
- Air Pollutants, Occupational results in increased norepinephrine metabolic process, in Corpus Striatum (PMID 33141058)
- [Air Pollutants, Occupational results in increased norepinephrine metabolic process] which results in increased abundance of Norepinephrine, in Hippocampus (PMID 33141058)
- [Air Pollutants, Occupational results in increased norepinephrine metabolic process] which results in increased abundance of Norepinephrine, in Corpus Striatum (PMID 33141058)
- Air Pollutants, Occupational inhibits the reaction [Dobutamine results in increased positive regulation of cardiac muscle contraction], in Heart (PMID 32931794)
- Air Pollutants, Occupational results in increased positive regulation of granulocyte chemotaxis, in Lung (PMID 33065154)
- Air Pollutants, Occupational results in increased positive regulation of inflammatory response, in Olfactory Bulb (PMID 33141058)
- Air Pollutants, Occupational results in increased positive regulation of inflammatory response, in Hippocampus (PMID 33141058)
- Air Pollutants, Occupational results in increased positive regulation of inflammatory response, in Cerebellum (PMID 33141058)
- Air Pollutants, Occupational promotes the reaction [Methacholine Chloride results in increased positive regulation of smooth muscle contraction], in Lung (PMID 33068619)
- Air Pollutants, Occupational promotes the reaction [Methacholine Chloride results in increased positive regulation of smooth muscle contraction], in Trachea (PMID 33068619)
- Air Pollutants, Occupational inhibits the reaction [Norepinephrine results in increased positive regulation of systemic arterial blood pressure], in Heart (PMID 32931794)
- Air Pollutants, Occupational promotes the reaction [Phenylephrine results in increased positive regulation of vasoconstriction], in Tail, Arteries (PMID 32931794)
- Air Pollutants, Occupational affects reactive oxygen species metabolic process, in Heart (PMID 35598716)
- [Air Pollutants, Occupational affects reactive oxygen species metabolic process] which results in decreased abundance of Reactive Oxygen Species, in Heart (PMID 35598716)
- Air Pollutants, Occupational results in increased serotonin metabolic process, in Corpus Striatum (PMID 33141058)
- Air Pollutants, Occupational results in increased serotonin metabolic process, in Cerebellum (PMID 33141058)
- Air Pollutants, Occupational results in increased serotonin metabolic process, in Hippocampus (PMID 33141058)
- Air Pollutants, Occupational results in increased serotonin metabolic process, in Olfactory Bulb (PMID 33141058)
- [Air Pollutants, Occupational results in increased serotonin metabolic process] which affects the abundance of Serotonin, in Hippocampus (PMID 33141058)
- [Air Pollutants, Occupational results in increased serotonin metabolic process] which results in decreased abundance of Hydroxyindoleacetic Acid, in Olfactory Bulb (PMID 33141058)
- [Air Pollutants, Occupational results in increased serotonin metabolic process] which results in decreased abundance of Serotonin, in Olfactory Bulb (PMID 33141058)
- [Air Pollutants, Occupational results in increased serotonin metabolic process] which results in increased abundance of Serotonin, in Corpus Striatum (PMID 33141058)
- [Air Pollutants, Occupational results in increased serotonin metabolic process] which results in increased abundance of Serotonin, in Cerebellum (PMID 33141058)
- Air Pollutants, Occupational affects the reaction [Phenylephrine results in increased vasoconstriction], in Arteries (PMID 35598716)
